Glycolysis in Parabacteroides distasonis (strain ATCC 8503 / DSM 20701 / CIP 104284 / JCM 5825 / NCTC 11152)

Class: Carbohydrate degradation

Sub-pathway: D-glyceraldehyde 3-phosphate and glycerone phosphate from D-glucose
Step 2 of 4: Glucose-6-phosphate isomerase, gene pgi (BDI_0148), UniProt A6L8C4, EC 5.3.1.9
  alpha-D-glucose 6-phosphate = beta-D-fructose 6-phosphate [RHEA:11816]
  Location: Cytoplasm
  Evidence for the pathway: by sequence model

Sub-pathway: D-glyceraldehyde 3-phosphate from glycerone phosphate
Step 1 of 1: Triosephosphate isomerase, gene tpiA (BDI_2695), UniProt A6LFF0, EC 5.3.1.1
  D-glyceraldehyde 3-phosphate = dihydroxyacetone phosphate [RHEA:18585]
  Location: Cytoplasm
  Function: Involved in the gluconeogenesis. Catalyzes stereospecifically the conversion of dihydroxyacetone phosphate (DHAP) to D-glyceraldehyde-3-phosphate (G3P).
  Evidence for the pathway: by sequence model

Sub-pathway: pyruvate from D-glyceraldehyde 3-phosphate
Step 3 of 5: 2,3-bisphosphoglycerate-dependent phosphoglycerate mutase, gene gpmA (BDI_0596), UniProt A6L9K8, EC 5.4.2.11
  (2R)-2-phosphoglycerate = (2R)-3-phosphoglycerate [RHEA:15901]
  Function: Catalyzes the interconversion of 2-phosphoglycerate and 3-phosphoglycerate.
  Evidence for the pathway: by sequence model
Step 3 of 5: 2,3-bisphosphoglycerate-independent phosphoglycerate mutase, gene gpmI (BDI_2656), UniProt A6LFB1, EC 5.4.2.12
  (2R)-2-phosphoglycerate = (2R)-3-phosphoglycerate [RHEA:15901]
  Cofactors: Mn(2+)
  Function: Catalyzes the interconversion of 2-phosphoglycerate and 3-phosphoglycerate.
  Evidence for the pathway: by sequence model
